Caption: Major pathways downstream of mTORC1 signaling in mRNA translation. mTORC1 promotes protein synthesis by phosphorylation of two key effectors, eIF4E binding protein 1 (4E-BP1) and p70S6 Kinase (p70S6K). 4E-BP1 inhibits translation by binding and sequestering eukaryotic translation initiation factor-4E (eIF4E) to prevent assembly of the eIF4F complex. eIF4F complex mediates the recruitment of ribosomes to mRNA, which is the rate-limiting step for translation. mTORC1 phosphorylates 4E-BP1 at multiple sites to trigger its dissociation from eIF4E, allowing 5′-cap-dependent mRNA translation to occur. Unrelated to 4E-BP1, mTORC1 phosphorylates p70S6K, stimulating its subsequent phosphorylation. p70S6K phosphorylates and activates several substrates that promote mRNA translation initiation, including S6.
Paper: Silibinin Downregulates Types I and III Collagen Expression via Suppression of the mTOR Signaling Pathway. Sooyeon Choi, et al. Int J Mol Sci. 2023 Sep;24(18):14386. PMC10531945, F7
Pathway figure: Silibinin Downregulates Types I and III Collagen Expression via Suppression of the mTOR Signaling Pathway
